Macir (MGI:MGI:1277184)
GO-CAM causal activity model. Organism: Mus musculus.

Annotated activities:
- Macir acts causally upstream of or within negative regulation of fibroblast migration [PMID 26316022]
- Macir acts causally upstream of or within negative regulation of cytokine production involved in inflammatory response [PMID 26316022]
- Macir has no recorded molecular function [GO_REF:0000015]